Pathway: L-methionine biosynthesis via de novo pathway
Organism: Saccharolobus solfataricus (strain ATCC 35092 / DSM 1617 / JCM 11322 / P2) (Sulfolobus solfataricus)

Class: Amino-acid biosynthesis

Member: Methionine synthase, gene metE (SSO0407), UniProt Q980A9, EC 2.1.1.-
  Cofactors: Zn(2+)
  Function: Catalyzes the transfer of a methyl group to L-homocysteine resulting in methionine formation. The physiological methyl donor is unknown.
  Evidence for the pathway: by sequence model
